Ortholog: 4-hydroxy-2,2'-bipyrrole-5-methanol dehydrogenase
KEGG ortholog K21785
Symbol: pigM, redV

Reactions catalysed
- 4-Hydroxy-2,2'-bipyrrole-5-methanol + NADP+ <=> 4-Hydroxy-2,2'-bipyrrole-5-carbaldehyde + NADPH + H+ (R11668)
- 4-Hydroxy-2,2'-bipyrrole-5-methanol + NAD+ <=> 4-Hydroxy-2,2'-bipyrrole-5-carbaldehyde + NADH + H+ (R11669)

Pathways
- Prodigiosin biosynthesis (map00333)
- Metabolic pathways (map01100)
- Biosynthesis of secondary metabolites (map01110)

Modules
- Prodigiosin biosynthesis, L-proline => prodigiosin (M00837)
- Undecylprodigiosin biosynthesis, L-proline => undecylprodigiosin (M00838)

References
- Williamson NR et al. Biosynthesis of the red antibiotic, prodigiosin, in Serratia: identification of a novel 2-methyl-3-n-amyl-pyrrole (MAP) assembly pathway, definition of the terminal condensing enzyme, and implications for undecylprodigiosin biosynthesis in Streptomyces. Mol Microbiol 56:971-89 (2005) doi:10.1111/j.1365-2958.2005.04602.x
- Harris AK et al. The Serratia gene cluster encoding biosynthesis of the red antibiotic, prodigiosin, shows species- and strain-dependent genome context variation. Microbiology 150:3547-60 (2004) doi:10.1099/mic.0.27222-0
